Acyl-CoA synthetase pathway

Organism: Oryza sativa
Source: Plant Reactome R-OSA-1119623

Parent pathway: Fatty acid and lipid metabolism

Fatty acid activation (Acyl-CoA synthetase pathway)
Developed by Gramene.org

Steps:

(1) a fatty acid+coenzyme A+ATP->a fatty acyl CoA+diphosphate+AMP
A fatty acid is converted into a fatty acyl CoA by enzymatic activity of a long-chain-fatty-acid--CoA ligase.
Equation: a fatty acid + CoA-SH + ATP → FACoA + PPi + AMP
Takes place in: cytosol
Enzyme or catalyst: Long-chain-fatty-acid--CoA ligase., long-chain fatty acid-CoA ligase activity (EC 6.2.1.3)
Where:
  a fatty acid = fatty acid
  CoA-SH = coenzyme A(4-)
  FACoA = fatty acyl-CoA(4-)
  Long-chain-fatty-acid--CoA ligase. = any of Long-chain-fatty-acid--CoA ligase (LOC_OS12G07110.1) (Os12g0168700), Long-chain-fatty-acid--CoA ligase (LOC_OS05G25310.1) (Os05g0317200)

Members (2): Os05g0317200, Os12g0168700